MNXR167056: reaction in the MetaNetX namespace

Reaction: (2E)-15-methylhexadecenoyl-CoA + H(+) + NADPH = isoheptadecanoyl-coA + NADP(+)
Mass and charge balanced.

The same reaction in each source database:
- Rhea 35367: (2E)-15-methylhexadecenoyl-CoA + NADPH + H(+) = isoheptadecanoyl-coA + NADP(+)
